Candidate Homo sapiens genes, from OCR of the figure and alias matching: MYO3A, POU2F1, SMC1A, SLC12A7, RBL1, SYNM, KIF1C, PTAFR, STX16, SH3BP2, RORA, PURB, MALL, PSMD11, CCDC68, PTK2B, HSPA12B, MKI67, ICMT, CYP8B1, PKNOX1, TPM3, FOXK1, ZNF562, SNX27, RAB3B, MLXIP, ATP6V0A2, EIF5, RAB15, SSR1, CFL2, MLEC, ZNF451, DCAF7, GOLGA3, TRIM74, ST3GAL2, CCDC125, NPTXR, ATXN7L3, PRKCA, RNF24, SNX22, PEX26, ANKRD40, PDE7B, MAST3, MACC1, CLN8, UGGT1, AGTRAP, NF2, ZNF607, CACNG8, BTN3A2, PGPEP1, ZBTB8B, DDX52, TBC1D25, STEAP2, TRIM73, HAVCR2, BCL3, ETS1, LAMP5, TUB, KHSRP, ZNF581, TOR1AIP2, ADD2, GRM4, PPIB, RPL28, EFHD2, FAM168A, VANGL1, ABHD15, ZNF623, SLC29A2, RAB36, TRAPPC2, ARPP19, WNT7B, STK40, LHPP, ZNF783, YWHAZ, MYH9, ZNF555, ZNF609, SLC35F1
Candidate Mus musculus genes, from OCR of the figure and alias matching: Myo3a, Pou2f1, Smc1a, Slc12a7, Rbl1, Synm, Kif1c, Ptafr, Stx16, Sh3bp2, Rora, Purb, Mall, Psmd11, Ccdc68, Ptk2b, Hspa12b, Mki67, Icmt, Cyp8b1, Pknox1, Tpm3, Foxk1, Snx27, Rab3b, Mlxip, Atp6v0a2, Eif5, Rab15, Ssr1, Cfl2, Mlec, Dcaf7, Golga3, St3gal2, Ccdc125, Nptxr, Atxn7l3, Prkca, Rnf24, Snx22, Pex26, Ankrd40, Pde7b, Mast3, Macc1, Cln8, Uggt1, Agtrap, Nf2, Cacng8, Pgpep1, Zbtb8b, Ddx52, Tbc1d25, Steap2, Havcr2, Bcl3, Ets1, Lamp5, Tub, Khsrp, Tor1aip2, Add2, Grm4, Ppib, Rpl28, Efhd2, Fam168a, Vangl1, Abhd15, Slc29a2, Rab36, Trappc2, Arpp19, Wnt7b, Stk40, Lhpp, Ywhaz, Myh9, Slc35f1

Caption: The miRNAs-mRNAs regulatory network. The orange dot represents mRNA, and the yellow triangle represents the downregulated miRNA
Paper: MicroRNA-1202 plays a vital role in osteoarthritis via KCNQ1OT1 has-miR-1202-ETS1 regulatory pathway. Changzeng Liu, et al. J Orthop Surg Res. 2020;15:130. PMC7137223, F2
Pathway figure: MiRNAs-mRNAs regulatory network
